GDNF family
Organism: Homo sapiens
Source: ICELLNET, subfamily

Members (9):
ARTN, GDNF, GFRA1, GFRA2, GFRA3, GFRA4, NRTN, PSPN, RET